Myh9: innate immunity interactions
Curated in InnateDB. Organism: Mus musculus.

- Eed physically associates with Myh9 (physical association). coimmunoprecipitation, stem cell, embryo, PMID 24457600